Organism: Synechococcus sp. (strain WH7803)

Sub-pathway: UDP from UMP (UMPK route)
Step 1 of 1: Uridylate kinase, gene pyrH (SynWH7803_0639), UniProt A5GJF0, EC 2.7.4.22
  UMP + ATP = UDP + ADP [RHEA:24400]
  Regulation: Allosterically activated by GTP. Inhibited by UTP.
  Location: Cytoplasm
  Function: Catalyzes the reversible phosphorylation of UMP to UDP.
  Evidence for the pathway: by sequence model

Sub-pathway: CTP from UDP
Step 2 of 2: CTP synthase, gene pyrG (SynWH7803_2461), UniProt A5GPM2, EC 6.3.4.2
  UTP + L-glutamine + ATP + H2O = CTP + L-glutamate + ADP + phosphate + 2 H(+) [RHEA:26426]
  L-glutamine + H2O = L-glutamate + NH4(+) [RHEA:15889]
  UTP + NH4(+) + ATP = CTP + ADP + phosphate + 2 H(+) [RHEA:16597]
  Regulation: Allosterically activated by GTP, when glutamine is the substrate; GTP has no effect on the reaction when ammonia is the substrate. The allosteric effector GTP functions by stabilizing the protein conformation that binds the tetrahedral intermediate(s) formed during glutamine hydrolysis. Inhibited by the product CTP, via allosteric rather than competitive inhibition.
  Evidence for the pathway: by sequence model

Pathway: CTP biosynthesis via de novo pathway (pyrimidine metabolism) in Synechococcus sp. (strain WH7803).
